XRCC2 (X-ray repair cross complementing 2)
Homo sapiens, PhosphoSitePlus regulatory sites

UniProt: O43543

Modified sites with a known effect (1):
- S247 phosphorylation: FFSKQDDsQSSNQFS | domain Rad51 | process: DNA repair, altered | note: XRCC2 phosphorylation is involved in regulation of fork progression (slowing) during dNTP alterations | PMID 30566856
